MNXR137825: UDP-N-acetyl-mannosamine (2NAc3N) acid acetylase

Reaction: UDP-N-acetyl-D-manosamine (2NAc3NAc) acid (MNXM13224) + ACP (MNXM740696) = Acetyl-ACP (MNXM727677) + UDP-N-acetyl-D-mannosamine (2NAc3N) acid (MNXM9208)
Not balanced or not checked.
Compounds:
- UDP-N-acetyl-D-manosamine (2NAc3NAc) acid (MNXM13224; seedM:cpd17095)
- ACP (MNXM740696; seedM:cpd11493)
- Acetyl-ACP (MNXM727677; seedM:cpd11494)
- UDP-N-acetyl-D-mannosamine (2NAc3N) acid (MNXM9208; seedM:cpd17094)

The same reaction in each source database:
- ModelSEED rxn13913 (UDP-N-acetyl-mannosamine (2NAc3N) acid acetylase; UACMANAc2): Acetyl-ACP + UDP-N-acetyl-D-mannosamine (2NAc3N) acid = ACP + UDP-N-acetyl-D-manosamine (2NAc3NAc) acid
